Automatic matches of the figure's words to Homo sapiens gene names (unchecked): STAU1, UPF1, STAU2, AN

Caption: STAU1 and/or STAU2, either individually (as shown for simplicity) or more likely as homo- or hetero-dimers if not multimers, bind to a 3'UTR SBS that can be formed by either intramolecular or intermolecular base-pairing,. During protein synthesis, when ribosomes reach a termination codon that resides sufficiently upstream of an SBS so that bound STAU1 and/or STAU2 is not removed by the terminating ribosome, UPF1, which is recruited by SBS-bound STAU(s), is activated. Taking cues from the related pathway, NMD, translation termination may facilitate the loading of UPF1 onto the mRNA 3'UTR, as may SBS-bound STAU1. Activation of mRNA decay may involve UPF1 phosphorylation, possibly by SMG1: it has been reported that UPF1 phosphorylation enhances the co-IP of UPF1 with STAU1. STAU promotes a conformational change in UPF1, thereby enhancing UPF1 helicase activity without concomitantly enhancing UPF1 ATPase activity. That noted, however, ATP hydrolysis is required for helicase activity, which may be required for mRNP remodeling, as is the case for NMD. Cap, 5' mRNA cap structure; SBS, STAU-binding site; Ter, termination codon; (A)n, poly(A) tail, orange ovals, 80S translationally active ribosome; purple UPF1, inactive form; blue UPF1, conformationally changed and active UPF1.
Paper: Staufen-mediated mRNA decay. Eonyoung Park, et al. Wiley Interdiscip Rev RNA. ;4(4):423-435. PMC3711692, Figure 5
Pathway figure: Staufen-mediated mRNA decay
